One subsystem of Larocque2014 - Metabolic reconstruction of Clostridium difficile pathogenic strain 630 (iMLTC806cdf) (BioModels MODEL1409240004), a genome-scale metabolic model of Clostridioides difficile 630: 10 reactions.

1. glycerol-3-phosphate dehydrogenase (NAD+), EC 1.1.1.94
   NADH + H+ + dihydroxyacetone phosphate → NAD+ + sn-glycerol-3-phosphate  (cytosol)

2. CDP-diacylglycerol-glycerol-3-phosphate 3-phosphatidyltransferase, EC 2.7.8.5
   sn-glycerol-3-phosphate + CDP-diacylglycerol → CMP + L-1-phosphatidylglycerol-phosphate  (cytosol)

3. phosphatidylglycerophosphatase, EC 3.1.3.27
   H2O + L-1-phosphatidylglycerol-phosphate → phosphate + L-1-phosphatidyl-glycerol  (cytosol)

4. cardiolipin biosynthesis, EC 2.7.8.-
   2 L-1-phosphatidyl-glycerol → glycerol + cardiolipin  (cytosol)

5. glycerol-3-phosphate O-acyltransferase, EC 2.3.1.15
   sn-glycerol-3-phosphate + long-chain acyl-CoA → CoA + 1-acyl-sn-glycerol-3-phosphate  (cytosol)

6. glycerol-3-phosphate cytidylyltransferase, EC 2.7.7.39
   sn-glycerol-3-phosphate + CTP → diphosphate + CDP-glycerol  (cytosol)

7. glycerol-3-phosphate dehydrogenase (NADP+), EC 1.1.1.94
   H+ + NADPH + dihydroxyacetone phosphate → NADP+ + sn-glycerol-3-phosphate  (cytosol)

8. ethanolamine ammonia-lyase, EC 4.3.1.7
   ethanolamine → ammonia + acetaldehyde  (cytosol)

9. CDP-diacylglycerol phosphatidylhydrolase, EC 3.6.1.26
   H2O + CDP-diacylglycerol → CMP + phosphatidate  (cytosol)

10. phosphatidate cytidylyltransferase, EC 2.7.7.41
   CTP + phosphatidate → diphosphate + CDP-diacylglycerol  (cytosol)

Subsystem: Glycerophospholipid metabolism